Pathway figure: Model for cellular function of steroid-17,20-desmolase
Paper: Clostridium scindens: a human gut microbe with a high potential to convert glucocorticoids into androgens. Jason M. Ridlon, et al. J Lipid Res. 2013 Sep;54(9):2437-2449. PMC3735941, F8
Text mining of the figure suggests these Homo sapiens genes: WDTC1

Caption: Model for cellular function of steroid-17,20-desmolase. Functional characterization of the desC gene (yellow) product supports our hypothesis that the transketolase encoded by the desAB genes (red, orange) encode steroid-17,20-desmolase, which proceeds by transketolation. Transketolases are TPP-dependent, and we observe an upregulation of genes involved in TPP synthesis. The desD gene (green) is predicted to encode a cortisol transport protein, and an ABC-type transporter was identified (500-fold induction; blue) which could serve to pump 11β-hydroxyandrostenedione out of the cell. We also observed several pentose phosphate pathway genes upregulated, suggesting that the two-carbon side chain might enter the pentose phosphate pathway. We hypothesize that the 20α-HSDH encoded by the desC gene regulates flux of the two-carbon fragment into the pentose phosphate pathway, as 20α-hydroxycortisol is not a substrate for steroid-17,20-desmolase.
